MNXR118717: 3-hydroxy-lesqueroloyl-CoA dehydratase

Reaction: 3R-hydroxy-lesqueroloyl-CoA (MNXM147805) = trans-lesqueroloyl-CoA (MNXM148519) + H2O (WATER)
Mass and charge balanced.
EC numbers: 4.2.1.134 (very-long-chain (3R)-3-hydroxyacyl-CoA dehydratase)

The same reaction in each source database:
- MetaCyc RXN-14494 (3-hydroxy-lesqueroloyl-CoA dehydratase): 3R-hydroxy-lesqueroloyl-CoA => trans-lesqueroloyl-CoA + H2O
- ModelSEED rxn44687 (3-hydroxy-lesqueroloyl-CoA dehydratase): 3R-hydroxy-lesqueroloyl-CoA = H2O + trans-lesqueroloyl-CoA
